Reaction: NADH + Unknown = alpha-L-fucose + NAD(+)
Not balanced or not checked.
Compounds:
- NADH (MNXM10; chebi:57945), C21H27N7O14P2, charge -2, SMILES NC(=O)C1=CN([C@@H]2O[C@H](COP(=O)([O-])OP(=O)([O-])OC[C@H]3O[C@@H](N4C=NC5=C4N=CN=C5N)[C@H](O)[C@@H]3O)[C@@H](O)[C@H]2O)C=CC1
- Unknown (MNXM1104963; sabiorkM:7)
- alpha-L-fucose (MNXM1364298; chebi:42548), C6H12O5, charge 0, SMILES C[C@@H]1O[C@@H](O)[C@@H](O)[C@H](O)[C@@H]1O
- NAD(+) (MNXM8; chebi:57540), C21H26N7O14P2, charge -1, SMILES NC(=O)C1=CC=C[N+]([C@@H]2O[C@H](COP(=O)([O-])OP(=O)([O-])OC[C@H]3O[C@@H](N4C=NC5=C4N=CN=C5N)[C@H](O)[C@@H]3O)[C@@H](O)[C@H]2O)=C1

The same reaction in each source database:
- SABIO-RK: NAD+ + L-Fucose = Unknown + NADH + H+

Names: D-arabinose 1-dehydrogenase (NAD(+))
EC numbers: 1.1.1.116 (D-arabinose 1-dehydrogenase (NAD(+)))
Source identifiers: SABIO-RK 12685
MetaNetX MNXR131444
